Organism: Gluconobacter oxydans (strain 621H) (Gluconobacter suboxydans)

Sub-pathway: L-arginine from L-ornithine and carbamoyl phosphate
Step 2 of 3: Argininosuccinate synthase, gene argG (GOX0255), UniProt Q5FUA8, EC 6.3.4.5
  L-citrulline + L-aspartate + ATP = 2-(N(omega)-L-arginino)succinate + AMP + diphosphate + H(+) [RHEA:10932]
  Location: Cytoplasm
  Evidence for the pathway: by sequence model
Step 3 of 3: Argininosuccinate lyase, gene argH (GOX1955), UniProt Q5FPK5, EC 4.3.2.1
  2-(N(omega)-L-arginino)succinate = fumarate + L-arginine [RHEA:24020]
  Location: Cytoplasm
  Evidence for the pathway: by sequence model

Sub-pathway: L-ornithine and N-acetyl-L-glutamate from L-glutamate and N(2)-acetyl-L-ornithine (cyclic)
Step 1 of 1: Arginine biosynthesis bifunctional protein ArgJ, gene argJ (GOX1676), UniProt Q5FQD0, EC 2.3.1.35, 2.3.1.1
  N(2)-acetyl-L-ornithine + L-glutamate = N-acetyl-L-glutamate + L-ornithine [RHEA:15349]
  L-glutamate + acetyl-CoA = N-acetyl-L-glutamate + CoA + H(+) [RHEA:24292]
  Location: Cytoplasm
  Evidence for the pathway: by sequence model

Sub-pathway: N(2)-acetyl-L-ornithine from L-glutamate
Step 1 of 4: Arginine biosynthesis bifunctional protein ArgJ, gene argJ (GOX1676), UniProt Q5FQD0, EC 2.3.1.35, 2.3.1.1
  N(2)-acetyl-L-ornithine + L-glutamate = N-acetyl-L-glutamate + L-ornithine [RHEA:15349]
  L-glutamate + acetyl-CoA = N-acetyl-L-glutamate + CoA + H(+) [RHEA:24292]
  Location: Cytoplasm
  Function: Catalyzes two activities which are involved in the cyclic version of arginine biosynthesis: the synthesis of N-acetylglutamate from glutamate and acetyl-CoA as the acetyl donor, and of ornithine by transacetylation between N(2)-acetylornithine and glutamate.
  Evidence for the pathway: by sequence model
Step 2 of 4: Acetylglutamate kinase, gene argB (GOX1829), UniProt Q5FPX8, EC 2.7.2.8
  N-acetyl-L-glutamate + ATP = N-acetyl-L-glutamyl 5-phosphate + ADP [RHEA:14629]
  Location: Cytoplasm
  Function: Catalyzes the ATP-dependent phosphorylation of N-acetyl-L-glutamate.
  Evidence for the pathway: by sequence model

Pathway: L-arginine biosynthesis (amino-acid biosynthesis) in Gluconobacter oxydans (strain 621H) (Gluconobacter suboxydans).
